superpathway of N-acetylglucosamine, N-acetylmannosamine and N-acetylneuraminate degradation (MetaCyc pathway)

7 reactions in ModelSEED biochemistry, ordered through shared intermediates.

1. H2O + N-Acetyl-D-glucosamine 6-phosphate <=> Acetate + D-Glucosamine phosphate
  N-Acetyl-D-glucosamine-6-phosphate amidohydrolase, rxn01484; EC 3.5.1.25
2. H2O + D-Glucosamine phosphate <=> NH3 + beta-D-Fructose 6-phosphate
  D-glucosamine-6-phosphate aminohydrolase (ketol isomerizing), rxn15061; EC 3.5.99.6; dG'0 1.2 +/- 0.0 kcal/mol (openTECR)
3. H2O + alpha-D-glucosamine 6-phosphate <=> NH3 + beta-D-Fructose 6-phosphate
  unnamed reaction, rxn40734; EC 3.5.99.6; dG'0 1.2 +/- 0.0 kcal/mol (openTECR)
4. N-Acetyl-D-glucosamine 6-phosphate <=> N-Acetylmannosamine 6-phosphate
  N-Acetyl-D-glucosamine 6-phosphate 2-epimerase, rxn01506; EC 5.1.3.9; dG'0 0.5 +/- 0.0 kcal/mol (openTECR)
5. ATP + N-Acetyl-D-mannosamine <=> ADP + H+ + N-Acetylmannosamine 6-phosphate
  ATP:N-acyl-D-mannosamine 6-phosphotransferase, rxn01951; EC 2.7.1.60
6. ATP + N-acetyl-beta-D-mannosamine <=> ADP + H+ + N-Acetylmannosamine 6-phosphate
  NANK-RXN.c, rxn20272; EC 2.7.1.60; dG'0 -1.9 +/- 0.8 kcal/mol (eQuilibrator)
7. Neu5Ac <=> Pyruvate + N-acetyl-beta-D-mannosamine
  sialic aldolase, rxn19038; EC 4.1.3.3; dG'0 1.7 +/- 0.4 kcal/mol (openTECR)

Classes: Amine and Polyamine Degradation; Carboxylate Degradation; Carbohydrate Degradation; Degradation/Utilization/Assimilation

Contained in: superpathway of N-acetylneuraminate degradation

Contains: N-acetylglucosamine degradation I; N-acetylneuraminate and N-acetylmannosamine degradation I; N-acetylneuraminate and N-acetylmannosamine degradation II